GOLM1 (Homo sapiens): relations recorded in Comparative Toxicogenomics Database
Pathway Commons computed the links between genes from records about chemicals. Many just mean that two genes share a chemical or a treatment in the cited papers.

GOLM1 has its expression controlled by FGF2 [PMID 37664457]; INS [PMID 28628672].
GOLM1 is affected by 17beta-estradiol [PMID 15289156, 19619570, 21185374]; 2,3,7,8-tetrachlorodibenzodioxine [PMID 19619570]; 3-isobutyl-1-methyl-7H-xanthine [PMID 28628672]; Delta(9)-tetrahydrocannabinol [PMID 29691375]; FR900359 [PMID 37730182]; Lactic Acid [PMID 30851411]; N(alpha)-methyl-L-tryptophan [PMID 31054353]; all-trans-retinoic acid [PMID 33167477]; aristolochic acid A [PMID 33212167]; azathioprine [PMID 22623647]; benzo[a]pyrene [PMID 20106945, 27901495]; bisphenol A [PMID 37567409]; bisphenol F [PMID 28628672]; butanal [PMID 26079696]; calcitriol [PMID 16002434]; cobalt dichloride [PMID 19320972, 24386269]; cyclosporin A [PMID 20106945, 25562108]; dexamethasone [PMID 28628672]; ethyl methanesulfonate [PMID 23649840]; formaldehyde [PMID 23649840]; indometacin [PMID 28628672]; ivermectin [PMID 32959892]; ketoconazole [PMID 36621641]; methyl methanesulfonate [PMID 23649840]; urethane [PMID 28818685].
GOLM1 is affected by valproic acid [PMID 23179753, 25979313, 27188386].